Relations of Homo sapiens H4C1 in Comparative Toxicogenomics Database, through Pathway Commons
Gene-to-gene relations here were derived automatically, often by joining two papers through a shared chemical. They need not mean that one gene acts on the other.

H4C1 has its expression controlled by ESR2 [PMID 20884965]; PPARA [PMID 19710929].
H4C1 has its state changed by AHCY [PMID 17698632, 18487201]; ALDH1A1 [PMID 17079450, 27793605]; ALDH1A2 [PMID 10862743, 12547725, 16166285, 16368932, 16818722, 16982809 and 4 more]; ALDH1A3 [PMID 16207763, 16836633, 17079450, 17473173, 17526768, 18831967 and 1 more]; AQP7 [PMID 11972053, 32406909]; AQP9 [PMID 11972053, 19341753, 32406909]; AS3MT [PMID 28537708, 32406909]; CES1 [PMID 15657354, 18499340]; CTSL [PMID 23968587, 32406909]; CYP26A1 [PMID 17079450, 18059332]; CYP26B1 [PMID 17079450, 29379198]; DDC [PMID 11445284, 17698632]; FLOT1 [PMID 22669515, 25895662]; FLOT2 [PMID 22669515, 25895662]; GH1 [PMID 17311540, 17324600, 17698632]; GSTO1 [PMID 16930657, 32406909]; HCAR2 [PMID 16386710, 17079450]; HCAR3 [PMID 16386710, 17079450]; HMOX1 [PMID 17079450, 21660147]; IL1B [PMID 15382119]; MTHFR [PMID 7647779, 17698632, 19646848]; OGA; PNP [PMID 12928150, 19248796, 32406909]; PPARG [PMID 17079450]; PTGDS [PMID 16386710, 17079450].
H4C1 has its state changed by PTGS1 [PMID 16386710, 17079450]; RDH10 [PMID 16982809, 17079450]; SDR16C5 [PMID 17079450, 27793605]; SELENBP1 [PMID 15964820, 29255262]; SLC28A1 [PMID 17698632, 19139132]; SLCO1B1 [PMID 16479312, 32406909]; TNF.
H4C1 is affected by 1-chloro-2,4-dinitrobenzene [PMID 29267982]; 17beta-estradiol [PMID 16489025, 31614463]; 2,3,7,8-tetrachlorodibenzodioxine [PMID 16489025, 19056653]; 5-aza-2'-deoxycytidine [PMID 15657354]; 5-azacytidine [PMID 17698632]; 9-cis-retinoic acid [PMID 15964820]; CGP 52608 [PMID 28238834]; Licochalcone B [PMID 33647349]; N-benzyloxycarbonyl-L-leucyl-L-leucyl-L-leucinal [PMID 15857753]; Salmeterol xinafoate [PMID 15531761]; acetylsalicylic acid [PMID 16893520]; all-trans-retinoic acid [PMID 7501971, 16613989, 16845368, 17079450, 17185360, 17428788 and 6 more]; arsenite(3-) [PMID 32406909]; benzo[a]pyrene [PMID 27901495]; budesonide [PMID 18951874]; butanal [PMID 26079696]; butyric acid [PMID 15103026]; cannabidiol [PMID 33244087]; chloromethylisothiazolinone [PMID 29267982]; cinnamaldehyde [PMID 29267982]; cisplatin [PMID 27392435]; cyclosporin A [PMID 22147139]; dexamethasone [PMID 12070353, 15382119]; dimethyl sulfoxide [PMID 15964820]; doxorubicin [PMID 29385562].
H4C1 is affected by entinostat [PMID 15059916]; enzyme inhibitor [PMID 23301498]; fluticasone [PMID 15531761]; genistein [PMID 20884965]; homocysteine [PMID 17698632]; hydrogen peroxide [PMID 18951874]; hydroquinone [PMID 23416264]; lipopolysaccharide [PMID 15382119]; menadione [PMID 20044591]; methoxyacetic acid [PMID 15103026, 18199887]; methyl methanesulfonate [PMID 23649840]; methylarsonous acid [PMID 19732783]; methylmercury chloride [PMID 28001369]; mocetinostat [PMID 19215824]; nickel dichloride [PMID 16522665]; panobinostat [PMID 19215824]; pirinixic acid [PMID 19710929]; progesterone [PMID 15857753]; propanal [PMID 26079696]; quizartinib [PMID 34665271]; ribonucleotide; silicon dioxide [PMID 25895662]; sodium arsenite [PMID 19732783, 23876855, 34032870]; theophylline [PMID 18951874]; trichostatin A [PMID 12070353, 16009488, 16740727, 17330857, 17698632, 19503093].
H4C1 is affected by valproic acid [PMID 15103026, 19924110]; versicolorin A [PMID 32106047].
H4C1 is in a complex with CCNA1; CSF2; G3BP1; MGMT; PLAUR; PTEN; PTGS2; RARB; RBP1; RORA; SLC1A2; TGM2.